One subsystem of OptFlux repository model iNJ661m, a genome-scale metabolic model of Mycobacterium tuberculosis H37Rv: 8 reactions and 6 genes.

1. Pimeloyl-CoA synthesis
   4 Acetyl-CoA + H2O → CO2 + 3 Coenzyme-A + H + Pimeloyl-CoA  (cytoplasm)

2. 8 amino 7 oxononanoate synthase, EC 2.3.1.47
   L-Alanine + H + Pimeloyl-CoA ⇌ 8-Amino-7-oxononanoate + CO2 + Coenzyme-A  (cytoplasm)
   Genes: bioF1 or bioF2

3. adenosylmethionine 8 amino 7 oxononanoate transaminase, EC 2.6.1.62
   8-Amino-7-oxononanoate + S-Adenosyl-L-methionine ⇌ S-Adenosyl-4-methylthio-2-oxobutanoate + 7-8-Diaminononanoate  (cytoplasm)
   Genes: bioA

4. S-Adenosyl-4-methylthio-2-oxobutanoate conversion
   2 S-Adenosyl-4-methylthio-2-oxobutanoate + 2 Ammonium → 2 S-Adenosyl-L-methionine + O2  (cytoplasm)

5. dethiobiotin synthase
   ATP + CO2 + 7-8-Diaminononanoate ⇌ ADP + Dethiobiotin + 3 H + Phosphate  (cytoplasm)
   Genes: bioD

6. biotin synthase ala L producing
   L-Cysteine + Dethiobiotin ⇌ L-Alanine + Biotin + 2 H  (cytoplasm)
   Genes: bioB

7. biotin acetyl CoA carboxylase ligase, EC 6.2.1.11, 6.3.4.10, 6.3.4.11
   ATP + Biotin + H → Biotinyl-5-AMP + Diphosphate  (cytoplasm)
   Genes: birA

8. biotin synthase, EC 2.8.1.6
   Dethiobiotin + 2 Sulfur ⇌ Biotin + Hydrogen-sulfide  (cytoplasm)
   Genes: bioB

Subsystem: Biotin Metabolism